Ccnk (MGI:MGI:1276106)
GO-CAM causal activity model. Organism: Mus musculus.

Annotated activities:
- Ccnk has RNA polymerase II CTD heptapeptide repeat kinase activity [sequence orthology: PMID 9632813]
- Ccnk has cyclin-dependent protein serine/threonine kinase activity [sequence orthology: PMID 9632813]
- Ccnk acts causally upstream of or within DNA damage response [sequence orthology: GO_REF:0000008]
- Ccnk acts causally upstream of or within in utero embryonic development [mutant phenotype: PMID 22012619]
- Ccnk acts causally upstream of or within negative regulation of stem cell differentiation [mutant phenotype: PMID 22547058]
- Ccnk has protein kinase binding [sequence orthology: GO_REF:0000008]
Other statements:
- Ccnk (part of cyclin K-CDK12 complex) [sequence orthology: GO_REF:0000008]
- Ccnk (part of cyclin K-CDK13 complex) [sequence orthology: GO_REF:0000008]